Relations of Homo sapiens SLC28A3 in Recon X, through Pathway Commons
These relations were computed from reaction records, so a cited paper may support only one of the underlying steps.

SLC28A3 catalyses a step that follows the step catalysed by ADA [PMID 12381379, 12856181, 15016824]; ATP1A1 [PMID 2430951, 2477373, 2559024, 2838329, 8798450, 8833915 and 20 more]; ATP1A2 [PMID 2430951, 2477373, 2559024, 2838329, 8798450, 8833915 and 20 more]; ATP1A3 [PMID 2430951, 2477373, 2559024, 2838329, 8798450, 8833915 and 20 more]; ATP1A4 [PMID 2430951, 2477373, 2559024, 2838329, 8798450, 8833915 and 20 more]; ATP1B1 [PMID 2430951, 2477373, 2559024, 2838329, 8798450, 8833915 and 20 more]; ATP1B2 [PMID 2430951, 2477373, 2559024, 2838329, 8798450, 8833915 and 20 more]; ATP1B3 [PMID 2430951, 2477373, 2559024, 2838329, 8798450, 8833915 and 20 more]; ATP1B4 [PMID 8833915, 9159180, 10456317, 12856181]; FASN [PMID 1550832, 8438778, 12856181]; SLC12A1 [PMID 7629105, 8640224, 10617769, 12657561, 12739168, 12856181]; SLC13A1 [PMID 10811962, 11161786, 12856181]; SLC13A2 [PMID 8946005, 8967342, 12177002, 12445824, 12856181]; SLC13A3 [PMID 10099705, 10794676, 12856181]; SLC13A4 [PMID 10535998, 12856181, 15607730]; SLC13A5 [PMID 8946005, 8967342, 12177002, 12445824, 12856181]; SLC17A1 [PMID 8815811, 12750889, 12759754, 12811560, 12856181]; SLC17A2 [PMID 8815811, 12750889, 12759754, 12811560, 12856181]; SLC17A3 [PMID 8815811, 12750889, 12759754, 12811560, 12856181]; SLC17A4 [PMID 8815811, 12750889, 12759754, 12811560, 12856181]; SLC20A1 [PMID 8815811, 12750889, 12759754, 12811560, 12856181]; SLC23A1 [PMID 10471399, 10556483, 10556521, 10631088, 12856181, 15705056]; SLC24A2 [PMID 9478004, 10484410, 10662833, 11294880, 12379639, 12856181 and 1 more]; SLC24A3 [PMID 9478004, 10484410, 10662833, 11294880, 12379639, 12856181 and 1 more]; SLC27A2 [PMID 10479480, 12856180, 12856181, 15522816].
SLC28A3 catalyses a step that follows the step catalysed by SLC27A3 [PMID 9878842, 12856180, 12856181, 15522816]; SLC27A4 [PMID 9878842, 12856180, 12856181, 15522816]; SLC27A5 [PMID 10479480, 12856180, 12856181, 15522816]; SLC29A1 [PMID 9605565, 9647364, 10722669, 12838422, 12856181, 15861032 and 8 more]; SLC29A2 [PMID 10722669, 12838422, 12856181]; SLC34A2 [PMID 8815811, 12750889, 12759754, 12811560, 12856181]; SLC34A3 [PMID 8815811, 12750889, 12759754, 12811560, 12856181]; SLC38A3 [PMID 10823827, 12845534, 12856181, 18195088]; SLC38A5 [PMID 10823827, 12845534, 12856181, 18195088]; SLC4A10 [PMID 12856181, 14722772]; SLC4A7 [PMID 9235899, 9647364, 9651366, 10347222, 10362779, 10545938 and 16 more]; SLC4A8 [PMID 12856181, 14722772]; SLC5A1 [PMID 1372904, 2490366, 7537337, 7789985, 8063771, 8559252 and 9 more]; SLC5A10 [PMID 1372904, 1415574, 7537337, 7789985, 8282810, 11133510 and 4 more]; SLC5A11 [PMID 1372904, 7537337, 7789985, 12039040, 12133831, 12748858 and 2 more]; SLC5A12 [PMID 1372904, 1415574, 7537337, 7789985, 8282810, 11133510 and 4 more]; SLC5A2 [PMID 1372904, 1415574, 7537337, 7789985, 8282810, 11133510 and 4 more]; SLC5A3 [PMID 1372904, 1415574, 2490366, 7537337, 7789985, 8063771 and 15 more]; SLC5A5 [PMID 1372904, 2490366, 7537337, 7789985, 8063771, 8559252 and 9 more]; SLC5A7 [PMID 11027560, 11068039, 12675135, 12856181]; SLC5A9 [PMID 1372904, 1415574, 7537337, 7789985, 8282810, 11133510 and 5 more]; SLC6A1 [PMID 12719981, 12856181]; SLC6A11 [PMID 12719981, 12856181]; SLC6A12 [PMID 12719981, 12856181]; SLC6A13 [PMID 12719981, 12856181].
SLC28A3 catalyses a step that follows the step catalysed by SLC6A2 [PMID 12719981, 12856181]; SLC6A3 [PMID 12719981, 12856181]; SLC6A4 [PMID 12719981, 12856181]; SLC6A5 [PMID 12719981, 12856181]; SLC6A6 [PMID 12719981, 12856181]; SLC6A7 [PMID 12719981, 12856181]; SLC6A8 [PMID 12719981, 12856181]; SLC8A2 [PMID 2484986, 12406570, 12856181]; SLC9A1 [PMID 2536298, 2581505, 7631746, 7759094, 8199403, 8595899 and 4 more]; SLC9A2 [PMID 2536298, 2581505, 7631746, 7759094, 8199403, 8595899 and 4 more]; SLC9A3 [PMID 2536298, 2581505, 7631746, 7759094, 8199403, 8595899 and 4 more]; SLC9A4 [PMID 2536298, 2581505, 7631746, 7759094, 8199403, 8595899 and 4 more].
SLC28A3 catalyses a step that precedes the step catalysed by ADA [PMID 280136, 9647364, 12381379, 12499231, 12856181, 15016824 and 4 more]; ADK [PMID 2159925, 9647364, 12856181, 15917509, 16265592, 17412768 and 2 more]; AHCY [PMID 2596825, 12590576, 12856181]; ATP1A1 [PMID 2430951, 2477373, 2559024, 2838329, 8798450, 8833915 and 20 more]; ATP1A2 [PMID 2430951, 2477373, 2559024, 2838329, 8798450, 8833915 and 20 more]; ATP1A3 [PMID 2430951, 2477373, 2559024, 2838329, 8798450, 8833915 and 20 more]; ATP1A4 [PMID 2430951, 2477373, 2559024, 2838329, 8798450, 8833915 and 20 more]; ATP1B1 [PMID 2430951, 2477373, 2559024, 2838329, 8798450, 8833915 and 20 more]; ATP1B2 [PMID 2430951, 2477373, 2559024, 2838329, 8798450, 8833915 and 20 more]; ATP1B3 [PMID 2430951, 2477373, 2559024, 2838329, 8798450, 8833915 and 20 more]; ATP1B4 [PMID 8833915, 9159180, 10456317, 12856181]; CDA [PMID 7923172, 8001985, 8422236, 12856181, 14744791, 15087440]; FASN [PMID 1550832, 8438778, 12856181]; HMGCR [PMID 9923963, 11306702, 12856181]; PNP [PMID 2737800, 6087295, 9305963, 9647364, 12856181, 14706628 and 5 more]; SLC12A1 [PMID 7629105, 8640224, 10617769, 12657561, 12739168, 12856181]; SLC13A1 [PMID 10811962, 11161786, 12856181]; SLC13A2 [PMID 8946005, 8967342, 12177002, 12445824, 12856181]; SLC13A3 [PMID 10099705, 10794676, 12856181]; SLC13A4 [PMID 10535998, 12856181, 15607730]; SLC13A5 [PMID 8946005, 8967342, 12177002, 12445824, 12856181]; SLC17A1 [PMID 8815811, 12750889, 12759754, 12811560, 12856181]; SLC17A2 [PMID 8815811, 12750889, 12759754, 12811560, 12856181]; SLC17A3 [PMID 8815811, 9647364, 11032837, 12750889, 12759754, 12811560 and 9 more]; SLC17A4 [PMID 8815811, 12750889, 12759754, 12811560, 12856181].
SLC28A3 catalyses a step that precedes the step catalysed by SLC20A1 [PMID 8815811, 12750889, 12759754, 12811560, 12856181]; SLC23A1 [PMID 10471399, 10556483, 10556521, 10631088, 12856181, 15705056]; SLC24A2 [PMID 9478004, 10484410, 10662833, 11294880, 12379639, 12856181 and 1 more]; SLC24A3 [PMID 9478004, 10484410, 10662833, 11294880, 12379639, 12856181 and 1 more]; SLC27A2 [PMID 10479480, 12856180, 12856181, 15522816]; SLC27A3 [PMID 9878842, 12856180, 12856181, 15522816]; SLC27A4 [PMID 9878842, 12856180, 12856181, 15522816]; SLC27A5 [PMID 10479480, 12856180, 12856181, 15522816]; SLC29A1 [PMID 9605565, 9647364, 10722669, 12838422, 12856181, 14607828 and 9 more]; SLC29A2 [PMID 10722669, 12838422, 12856181]; SLC29A3 [PMID 2925670, 12838422, 12856181, 15701636]; SLC34A2 [PMID 8815811, 12750889, 12759754, 12811560, 12856181]; SLC34A3 [PMID 8815811, 12750889, 12759754, 12811560, 12856181]; SLC38A3 [PMID 10823827, 12845534, 12856181, 18195088]; SLC38A5 [PMID 10823827, 12845534, 12856181, 18195088]; SLC4A10 [PMID 12856181, 14722772]; SLC4A7 [PMID 9235899, 9647364, 9651366, 10347222, 10362779, 10545938 and 16 more]; SLC4A8 [PMID 12856181, 14722772]; SLC5A1 [PMID 1372904, 2490366, 7537337, 7789985, 8063771, 8559252 and 9 more]; SLC5A10 [PMID 1372904, 1415574, 7537337, 7789985, 8282810, 11133510 and 4 more]; SLC5A11 [PMID 1372904, 7537337, 7789985, 12039040, 12133831, 12748858 and 2 more]; SLC5A12 [PMID 1372904, 1415574, 7537337, 7789985, 8282810, 11133510 and 4 more]; SLC5A2 [PMID 1372904, 1415574, 7537337, 7789985, 8282810, 11133510 and 4 more]; SLC5A3 [PMID 1372904, 1415574, 2490366, 7537337, 7789985, 8063771 and 15 more]; SLC5A5 [PMID 1372904, 2490366, 7537337, 7789985, 8063771, 8559252 and 9 more].
SLC28A3 catalyses a step that precedes the step catalysed by SLC5A7 [PMID 11027560, 11068039, 12675135, 12856181]; SLC5A9 [PMID 1372904, 1415574, 7537337, 7789985, 8282810, 11133510 and 5 more]; SLC6A1 [PMID 12719981, 12856181]; SLC6A11 [PMID 12719981, 12856181]; SLC6A12 [PMID 12719981, 12856181]; SLC6A13 [PMID 12719981, 12856181]; SLC6A2 [PMID 12719981, 12856181]; SLC6A3 [PMID 12719981, 12856181]; SLC6A4 [PMID 12719981, 12856181]; SLC6A5 [PMID 12719981, 12856181]; SLC6A6 [PMID 8010975, 12719981, 12856181]; SLC6A7 [PMID 12719981, 12856181]; SLC6A8 [PMID 12719981, 12856181]; SLC8A2 [PMID 2484986, 12406570, 12856181]; SLC9A1 [PMID 2536298, 2581505, 7631746, 7759094, 8199403, 8595899 and 4 more]; SLC9A2 [PMID 2536298, 2581505, 7631746, 7759094, 8199403, 8595899 and 4 more]; SLC9A3 [PMID 2536298, 2581505, 7631746, 7759094, 8199403, 8595899 and 4 more]; SLC9A4 [PMID 2536298, 2581505, 7631746, 7759094, 8199403, 8595899 and 4 more]; SLC9A7 [PMID 9647364, 11032837, 11279194, 11940519, 12856181, 15522866 and 7 more]; SLC9A8 [PMID 9647364, 11032837, 11279194, 12856181, 15522866, 16265592 and 6 more]; TK1 [PMID 12856181]; TK2 [PMID 12856181]; TYMP [PMID 718961, 7028324, 9693094, 12856181]; UCK1 [PMID 8812458, 11306702, 12199906, 12856181]; UCK2 [PMID 8812458, 11306702, 12199906, 12856181].
SLC28A3 catalyses a step that precedes the step catalysed by UPP2 [PMID 7488099, 11278417, 12084455, 12849978, 12856181].
SLC28A3 controls transport of the chemical Sodium [PMID 12856181]; adenosine [PMID 11032837, 12856181]; cytidine [PMID 11032837, 12856181]; guanosine [PMID 11032837, 12856181]; inosine [PMID 11032837, 12856181]; thymidine [PMID 11032837, 12856181]; uridine [PMID 11032837, 12856181].